Text mining of the figure suggests these Homo sapiens genes: ARF1, SMC1A, BUB3, EP300, TGFB1, PRKDC, ATR, GSK3B, ATM, SMAD3, SMAD4, YWHAB, YWHAE, YWHAG, YWHAH, YWHAZ, APC, CCND2, CCNB1, CCNA1, LAT, ABL1, HDAC1, HDAC2, HDAC7, HDAC4, E2F1, F2, C3, MEN1, E2F4, YWHAQ, CCNH, CDK6, C6, HDAC3, HDAC8, C7

Paper: PMC5850959
Pathway figure: Transcriptomic data shows immunometabolic effects of vitamin D
